SLC35E4 (Homo sapiens): relations recorded in Comparative Toxicogenomics Database
This database curates links between chemicals and genes. Its gene-to-gene pairs are inferred by rule, often only because both genes are linked to the same chemical, so the cited papers may not show a direct effect.

SLC35E4 has its expression controlled by INS [PMID 28628672].
SLC35E4 is affected by 2,3,7,8-tetrachlorodibenzodioxine [PMID 29704546]; 3-isobutyl-1-methyl-7H-xanthine [PMID 28628672]; 4,4'-sulfonyldiphenol [PMID 28628672]; CH-223191 [PMID 29704546]; Lactic Acid [PMID 30851411]; N-Nitrosopyrrolidine [PMID 32234424]; aristolochic acid A [PMID 33212167]; benzo[a]pyrene [PMID 27901495, 32234424]; bisphenol A [PMID 28628672]; bisphenol F [PMID 28628672]; cisplatin [PMID 19561079]; copper(II) sulfate [PMID 19549813]; dexamethasone [PMID 28628672]; diazinon [PMID 22964155]; dimethyl sulfoxide [PMID 24834073]; dioxygen [PMID 26516004]; doxorubicin [PMID 29803840]; entinostat [PMID 27188386]; ethyl methanesulfonate [PMID 23649840]; indometacin [PMID 28628672]; lead(0) [PMID 28903495]; methyl methanesulfonate [PMID 23649840, 26011545]; paracetamol [PMID 26690555, 29067470, 33387578]; triclosan [PMID 30510588]; urethane [PMID 28818685].
SLC35E4 is affected by valproic acid [PMID 21427059, 23179753, 25979313, 29154799].